TUBGCP2: pathway-derived functional interactions
Reactome functional interaction network. Organism: Homo sapiens.

TUBGCP2 is acted on by [expression control] GTF2F1, SMC3.
TUBGCP2 is functionally linked, without direction, to [same complex, shared input] ACTR1A, AKAP9, ALMS1, CCP110, CDK1, CDK5RAP2, CEP131, CEP135, CEP152, CEP164, CEP192, CEP250, CEP290, CEP41, CEP43, CEP57, CEP63, CEP70, CEP72, CEP76, CEP78, CETN2, CKAP5, CLASP1, CNTRL, CPAP, CSNK1D, CSNK1E, DCTN1, DCTN2, DCTN3, DYNC1H1, DYNC1I2, DYNLL1, HAUS1, HAUS2, HAUS3, HAUS4, HAUS5, HAUS6, HAUS7, HAUS8, HSP90AA1, MAPRE1, NDE1, NEDD1, NEK2, NINL, NUMA1, ODF2, OFD1, PAFAH1B1, PCM1, PCNT, PLK1, PLK4, PPP2R1A, PRKACA, PRKAR2B, SDCCAG8, SFI1, SSNA1, TUBA1A, TUBA4A, TUBB, TUBB4A, TUBB4B, TUBG1, YWHAE, YWHAG.
TUBGCP2 is functionally linked, without direction, to [same complex] MZT1, MZT2A, MZT2B, NME7, TUBG2, TUBGCP3, TUBGCP4, TUBGCP5, TUBGCP6.